Curated chemical-gene interactions, Comparative Toxicogenomics Database
Organism: Cyprinus carpio

The compound results in increased cleavage of protein:
- CASP9 (PMID 23958785)

Compound: cadmium sulfate (MeSH C037123)
